iECH74115_1262: Glyoxylate Metabolism
Organism: Escherichia coli O157:H7 str. EC4115
4 reactions and 4 genes.

1. Glycerate kinase (GLYCK), EC 2.7.1.31
   ATP + (R)-Glycerate → 3-Phospho-D-glycerate + ADP + H+  (cytosol)
   Genes: ECH74115_0615
   Rhea 23518, 23519; KEGG R01514; MetaNetX MNXR100328

2. Glycolate dehydrogenase (NAD) (GLYCLTDx), EC 1.1.1.79, 1.1.1.26, 1.1.1.29
   Glyoxylate + H+ + NADH → Glycolate + NAD+  (cytosol)
   Genes: tkrA [ECH74115_4929] or ECH74115_1411
   Rhea 18231, 18230; KEGG R00717; MetaNetX MNXR100331

3. Glycolate dehydrogenase (NADP) (GLYCLTDy), EC 1.1.1.79
   Glyoxylate + H+ + NADPH → Glycolate + NADP+  (cytosol)
   Genes: ECH74115_1411 or tkrA [ECH74115_4929]
   Rhea 10995, 10994; KEGG R00465; MetaNetX MNXR100332

4. Glyoxalate carboligase (GLXCL), EC 4.1.1.47
   2 Glyoxylate + H+ → 2-Hydroxy-3-oxopropanoate + CO2  (cytosol)
   Genes: gcl [ECH74115_0608]
   Rhea 10138, 10139; KEGG R00013; MetaNetX MNXR100303